Non-Canonical Programmed Cell Death in Colon Cancer
Non-Canonical Programmed Cell Death in Colon Cancer. Bingchen Pan, et al. Cancers (Basel). 2022 Jul;14(14):3309. PMC9320762, F4

Schematic diagram of necroptosis pathway.

Text mining of the figure suggests these Homo sapiens genes: RIPK1, FADD, RIPK3, MLKL, TLR4, TLR3
Text mining of the figure suggests these Mus musculus genes: Ripk1, Fadd, Ripk3, Mlkl, Tlr4, Tlr3
